[(1->2)-beta-D-glucosyl](n) (cpd43345) in ModelSEED biochemistry

Formed in:
- H2O [inside] + ATP [inside] + [(1->2)-beta-D-glucosyl](n) [inside] => ADP [inside] + Phosphate [inside] + H+ [inside] + [(1->2)-beta-D-glucosyl](n) [outside] (rxn49208)
Consumed in:
- Phosphate + [(1->2)-beta-D-glucosyl](n) <=> Glucose-1-phosphate + [(1->2)-beta-D-glucosyl](n-1) (rxn52491)
- UDP-glucose + [(1->2)-beta-D-glucosyl](n) <=> UDP + H+ + [(1->2)-beta-D-glucosyl](n+1) (rxn53417)
- H2O + [(1->2)-beta-D-glucosyl](n) <=> Sophorose + [(1->2)-beta-D-glucosyl](n-2) (rxn55248)